# Anthocyanidin 5-O-beta-D-glucoside 3-O-beta-D-sambubioside
KEGG compound C20474

Properties
- Formula: C32H37O19R2

Reactions
- UDP-glucose + Anthocyanidin 3-O-beta-D-sambubioside <=> UDP + Anthocyanidin 5-O-beta-D-glucoside 3-O-beta-D-sambubioside (R10265, EC 2.4.1.295)

Comment
- Generic compound in reaction hierarchy

Cross-references
- PubChem: 163312211
